tyrosine in an organism that the file does not name
Subsystem of OptFlux repository model iJK849, a genome-scale metabolic model of an organism that the file does not name. It holds 4 reactions.

1. TYR_M
   glu + hyppyr ⇌ tyr + oxoglut  (mitochondrion)

2. tyrosine:2-oxoglutate aminotransferase
   glu + hyppyr ⇌ tyr + oxoglut  (cytosol)

3. phenylalanine-4-hydroxylase
   phnyala + thbt + O2 → tyr + hthbt  (cytosol)

4. phenylalanine-4-hydroxylase
   phnyala + thbt + O2 → tyr + dhthbt + H2O  (cytosol)